MNXR95046: Transport of L-OH-Proline by the apical IMINO amino acid transporters in kidney and intestine

Reaction: 2 Na(+) [side 1] + chloride [side 1] + trans-4-hydroxy-L-proline [side 1] = 2 Na(+) [side 2] + chloride [side 2] + trans-4-hydroxy-L-proline [side 2]
Mass and charge balanced. Transport between compartments.
Compounds:
- Na(+) (MNXM27; chebi:29101), Na, charge 1, SMILES [Na+]
- chloride (MNXM735978; chebi:17996), Cl, charge -1, SMILES [Cl-]
- trans-4-hydroxy-L-proline (MNXM736064; chebi:58375), C5H9NO3, charge 0, SMILES O=C([O-])[C@@H]1C[C@@H](O)C[NH2+]1

The same reaction in each source database:
- BiGG 4OHPROIMINOtc (Transport of L-OH-Proline by the apical IMINO amino acid transporters in kidney and intestine): Chloride [cytosol] + 2 Sodium [cytosol] + Trans 4 Hydroxy L proline C5H9NO3 [cytosol] = Chloride [extracellular] + 2 Sodium [extracellular] + Trans 4 Hydroxy L proline C5H9NO3 [extracellular]
- Rhea 72223: 4-hydroxy-L-proline(out) + chloride(out) + 2 Na(+)(out) = 4-hydroxy-L-proline(in) + chloride(in) + 2 Na(+)(in)
- VMH 4OHPROIMINOtc: 2 Sodium [extracellular] + Chloride [extracellular] + trans-4-hydroxy-L-proline [extracellular] => 2 Sodium [cytosol] + Chloride [cytosol] + trans-4-hydroxy-L-proline [cytosol]
